Poxviridae transcript termination protein
KEGG ortholog K21519
Symbol: A18R
EC: 5.6.2.4

## Pathways
- Viral replication (map03240)

## Functional classification
- KEGG Orthology (KO) > Brite Hierarchies > Viral protein families > Viral proteins
- Enzymes > 5. Isomerases > 5.6  Isomerases altering macromolecular conformation > 5.6.2  Enzymes altering nucleic acid conformation > 5.6.2.4  DNA 3'-5' helicase
- Viral proteins > dsDNA viruses > Poxviridae

## References
- Simpson DA and Condit RC. Vaccinia virus gene A18R encodes an essential DNA helicase. J Virol 69:6131-9 (1995) PMID:7545242
- Xiang Y et al. The vaccinia virus A18R DNA helicase is a postreplicative negative transcription elongation factor. J Virol 72:7012-23 (1998) PMID:9696793
- Lackner CA and Condit RC. Vaccinia virus gene A18R DNA helicase is a transcript release factor. J Biol Chem 275:1485-94 (2000) doi:10.1074/jbc.275.2.1485
